Pathway: UMP biosynthesis via de novo pathway
Organism: Caldicellulosiruptor saccharolyticus (strain ATCC 43494 / DSM 8903 / Tp8T 6331)

Class: Pyrimidine metabolism

Sub-pathway: (S)-dihydroorotate from bicarbonate
Step 2 of 3: Aspartate carbamoyltransferase catalytic subunit, gene pyrB (Csac_1931), UniProt A4XKT1, EC 2.1.3.2
  carbamoyl phosphate + L-aspartate = N-carbamoyl-L-aspartate + phosphate + H(+) [RHEA:20013]
  Function: Catalyzes the condensation of carbamoyl phosphate and aspartate to form carbamoyl aspartate and inorganic phosphate, the committed step in the de novo pyrimidine nucleotide biosynthesis pathway.
  Evidence for the pathway: by sequence model
Step 3 of 3: Dihydroorotase, gene pyrC (Csac_1932), UniProt A4XKT2, EC 3.5.2.3
  (S)-dihydroorotate + H2O = N-carbamoyl-L-aspartate + H(+) [RHEA:24296]
  Cofactors: Zn(2+)
  Function: Catalyzes the reversible cyclization of carbamoyl aspartate to dihydroorotate.
  Evidence for the pathway: by sequence model

Sub-pathway: orotate from (S)-dihydroorotate (NAD(+) route)
Step 1 of 1: Dihydroorotate dehydrogenase B (NAD(+)), catalytic subunit, gene pyrD (Csac_1936), UniProt A4XKT6, EC 1.3.1.14
  (S)-dihydroorotate + NAD(+) = orotate + NADH + H(+) [RHEA:13513]
  Cofactors: FMN
  Location: Cytoplasm
  Function: Catalyzes the conversion of dihydroorotate to orotate with NAD(+) as electron acceptor.

Sub-pathway: UMP from orotate
Step 1 of 2: Orotate phosphoribosyltransferase, gene pyrE (Csac_1938), UniProt A4XKT8, EC 2.4.2.10
  orotidine 5'-phosphate + diphosphate = orotate + 5-phospho-alpha-D-ribose 1-diphosphate [RHEA:10380]
  Cofactors: Mg(2+)
  Evidence for the pathway: by sequence model
Step 2 of 2: Orotidine 5'-phosphate decarboxylase, gene pyrF (Csac_1933), UniProt A4XKT3, EC 4.1.1.23
  orotidine 5'-phosphate + H(+) = UMP + CO2 [RHEA:11596]
  Evidence for the pathway: by sequence model
